taok2a (ZFIN:ZDB-GENE-030131-9416)
GO-CAM causal activity model. Organism: Danio rerio.

Annotated activities:
- taok2a acts causally upstream of or within brain development [mutant phenotype: PMID 22566537]